Curated chemical-gene interactions, Comparative Toxicogenomics Database
Organism: Homo sapiens

The compound results in increased expression of mRNA:
- CYP2A6, CYP2B6, CYP3A4 (PMID 22310298)

The compound results in increased activity of protein:
- RORB (PMID 20143881)

Interactions in context:
- ABCB1 protein results in increased transport of the compound (PMID 26995013)
- the compound inhibits the reaction [ABCB1 protein results in increased transport of Quinidine] (PMID 26995013)

Compound: tebufenozide (MeSH C082026)
